Organism: Photobacterium profundum SS9
Source: RegPrecise 3
Regulator type: RNA regulatory element
Size: 1 genes in 1 operons
Method: comparative genomics reconstruction; positions are relative to the first gene's start codon

Regulated operons:
- rpsO. Element: GTGTCGGCTGAATCA... at -60 (score 81.2). Genes: rpsO (PBPRA0615): SSU ribosomal protein S15p (S13e).

Regulon: S15 regulon
Biological process: Ribosome biogenesis
Regulator family: RF00114
Regulog: S15 - Vibrionales
